ARID2: pathway-derived functional interactions
Reactome functional interaction network. Organism: Homo sapiens.

- ARID2 is functionally linked, without direction, to [same complex, shared input] ACTB, ACTL6A, BCL7A, BCL7B, BCL7C, BRD7, PBRM1, PHF10, SMARCA2, SMARCA4, SMARCB1, SMARCC1, SMARCC2, SMARCD1, SMARCD2, SMARCD3, SMARCE1.